N-Acetyl-beta-D-glucosaminyl-glycopeptide (cpd02743) in ModelSEED biochemistry

formula C8H14NO6R, charge 0, mass 221.0; SMILES *O[C@@H]1O[C@H](CO)[C@@H](O)[C@H](O)[C@H]1NC(C)=O

Synonyms: BETA-ACETYLGLUCOSAMINIDE; N-acetyl-beta-D-glucosaminides; an N-acetyl-beta-D-glucosaminide; an N-acetyl-beta-D-glucosaminyl derivative; an N-acetyl-beta-D-glucosaminyl-R

KEGG C04502; MetaCyc BETA-ACETYLGLUCOSAMINIDE; ChEBI 61631

Consumed in:
- UDP-galactose + N-Acetyl-beta-D-glucosaminyl-glycopeptide <=> UDP + H+ + beta-D-Galactosyl-1,4-N-acetyl-beta-D-glucosaminylglycopeptide (rxn03100, EC 2.4.1.38)
- N-Acetyl-beta-D-glucosaminyl-glycopeptide + UDP-D-galactopyranose <=> UDP + H+ + 1,3-beta-D-Galactosyl-N-acetyl-D-glucosaminyl-R (rxn40857, EC 2.4.1.86)
- N-Acetyl-beta-D-glucosaminyl-glycopeptide + UDP-D-galactopyranose <=> UDP + H+ + beta-D-Galactosyl-1,4-N-acetyl-D-glucosaminyl-glycoprotein (rxn41752, EC 2.4.1.38)
- N-Acetyl-beta-D-glucosaminyl-glycopeptide + UDP-GalNAc <=> UDP + H+ + CPD-8945 (rxn45077, EC 2.4.1.244)
- N-Acetyl-beta-D-glucosaminyl-glycopeptide + UDP-GalNAc <=> UDP + H+ + an N-acetyl-beta-D-galactosaminyl-(1->4)-N-acetyl-beta-D-glucosaminyl derivative (rxn49353)
- UDP-N-acetylglucosamine + N-Acetyl-beta-D-glucosaminyl-glycopeptide <=> UDP + H+ + an N-acetyl-beta-D-glucosaminyl-(1->4)-N-acetyl-beta-D-glucosaminyl derivative (rxn53364)